Urea degradation in Acaryochloris marina (strain MBIC 11017)

Class: Nitrogen metabolism

Sub-pathway: CO(2) and NH(3) from urea (urease route)
Step 1 of 1: Urease subunit gamma, gene ureA (AM1_5104), UniProt B0C791, EC 3.5.1.5
  urea + 2 H2O + H(+) = hydrogencarbonate + 2 NH4(+) [RHEA:20557]
  Location: Cytoplasm
  Evidence for the pathway: by sequence model
Step 1 of 1: Urease subunit beta, gene ureB (AM1_5106), UniProt B0C793, EC 3.5.1.5
  urea + 2 H2O + H(+) = hydrogencarbonate + 2 NH4(+) [RHEA:20557]
  Location: Cytoplasm
  Evidence for the pathway: by sequence model
